MNXR162698: Sphingomyelin Synthase, Formation of Sm (D18:1/15:0)

Reaction: Ceramide (homo sapiens) (MNXM1103817) + phosphatidylcholine(1+) (MNXM726687) = Diacylglycerol (homo sapiens) (MNXM738565) + Sm (D18:1/15:0), Sphingomyelin (MNXM744888)
Not balanced or not checked.

The same reaction in each source database:
- BiGG SMS2 (Sphingomyelin Synthase, Formation of Sm (D18:1/15:0)): Diacylglycerol (homo sapiens) + Sm (D18:1/15:0), Sphingomyelin = Ceramide (homo sapiens) + Phosphatidylcholine (homo sapiens)
